MNXR170350: reaction in the MetaNetX namespace

Reaction: N-terminal N-methyl-L-prolyl-L-prolyl-L-lysyl-[protein] + S-adenosyl-L-methionine = N-terminal N,N-dimethyl-L-prolyl-L-prolyl-L-lysyl-[protein] + S-adenosyl-L-homocysteine
Not balanced or not checked.
Compounds:
- N-terminal N-methyl-L-prolyl-L-prolyl-L-lysyl-[protein] (MNXM1090732; rheaG:13788)
- S-adenosyl-L-methionine (MNXM1363767; chebi:59789), C15H23N6O5S, charge 1, SMILES C[S+](CC[C@H]([NH3+])C(=O)[O-])C[C@H]1O[C@@H](N2C=NC3=C2N=CN=C3N)[C@H](O)[C@@H]1O
- N-terminal N,N-dimethyl-L-prolyl-L-prolyl-L-lysyl-[protein] (MNXM1090799; rheaG:13974)
- S-adenosyl-L-homocysteine (MNXM1102167; chebi:57856), C14H20N6O5S, charge 0, SMILES NC1=NC=NC2=C1N=CN2[C@@H]1O[C@H](CSCC[C@H]([NH3+])C(=O)[O-])[C@@H](O)[C@H]1O

The same reaction in each source database:
- Rhea 54732: N-terminal N-methyl-L-prolyl-L-prolyl-L-lysyl-[protein] + S-adenosyl-L-methionine = N-terminal N,N-dimethyl-L-prolyl-L-prolyl-L-lysyl-[protein] + S-adenosyl-L-homocysteine + H(+)
